Reaction catalysed:
- oxidized [flavodoxin] + pyruvate + CoA + 2 H(+) = reduced [flavodoxin] + acetyl-CoA + CO2
Rhea reactions: oxidized [flavodoxin] + pyruvate + CoA + 2 H(+) = reduced [flavodoxin] + acetyl-CoA + CO2 (RHEA:44140)
Cofactors recorded on its proteins: [4Fe-4S] cluster (9), thiamine diphosphate (9)

Swiss-Prot proteins (9 in 9 organisms):
- Anabaena variabilis: nifJ (P0C181)
- Enterobacter agglomerans (Erwinia herbicola) (Pantoea agglomerans): nifJ (P19543)
- Escherichia coli (strain K12): ydbK (P52647)
- Klebsiella pneumoniae: nifJ (P03833)
- Nostoc sp. (strain ATCC 29151 / PCC 7119) (Anabaena sp.): nifJ (Q9APC2)
- Nostoc sp. (strain PCC 7120 / SAG 25.82 / UTEX 2576): nifJ (Q06879)
- Rhodospirillum rubrum (strain ATCC 11170 / ATH 1.1.1 / DSM 467 / LMG 4362 / NCIMB 8255 / S1): nifJ (Q53046)
- Synechocystis sp. (strain ATCC 27184 / PCC 6803 / Kazusa): nifJ (P52965)
- Trichormus variabilis (strain ATCC 29413 / PCC 7937) (Anabaena variabilis): nifJ (Q3M8N0)

This is EC 1.2.8.1, pyruvate synthase (flavodoxin).
Other names: pyruvate oxidoreductase; pyruvate synthetase; pyruvic-flavodoxin oxidoreductase
Class: Oxidoreductases (EC 1.-.-.-) > Acting on the aldehyde or oxo group of donors (EC 1.2.-.-)
Comments:
- The enzyme, found in some bacteria, uses the flavin mononucleotide (FMN)-containing protein flavodoxin as an electron donor under high-oxygen and low iron conditions.
- In some organisms ferredoxin may replace flavodoxin (cf. EC 1.2.7.1).
- The reaction is freely reversible.
- Reduced flavodoxin formed by the enzyme can serve as an electron donor for several enzymes, such as EC 1.19.6.1.
